HEL-S-96: pathway-derived functional interactions
Reactome functional interaction network. Organism: Homo sapiens.

HEL-S-96 inhibits (-) [inhibition] CHUK, IKBKB, IKBKG, MAP2K6.
HEL-S-96 inhibits (-) and is acted on by [activation, inhibition] MAP3K7, MAP4K4.